Compound: Cytisine
KEGG compound C10763

## Properties
- Formula: C11H14N2O
- Exact mass: 190.1106
- Mol weight: 190.24

## Reactions
- (-)-Sparteine <=> Cytisine (R08420)

## Pathways
- Tropane, piperidine and pyridine alkaloid biosynthesis (map00960)
- Biosynthesis of alkaloids derived from ornithine, lysine and nicotinic acid (map01064)
- Biosynthesis of secondary metabolites (map01110)

## Classification
- Phytochemical compounds > Alkaloids > Alkaloids derived from lysine > Quinolizidine alkaloids

## Comment
- Same as: D07770

## Cross-references
- CAS: 485-35-8
- PubChem: 12946
- ChEBI: 4055
- KNApSAcK: C00002218
- NIKKAJI: J9.571K
